MNXR154357: Acyl-CoA oxidase (16:4(4Z,7Z,10Z,13Z))

Reaction: (2E,4Z,7Z,10Z,13Z)-hexadecapentaenoyl-CoA (MNXM1093102) + FADH2 (MNXM1105762) = (4Z,7Z,10Z,13Z)-hexadecatetraenoyl-CoA (MNXM1093115) + FAD (MNXM1364149)
Not balanced or not checked.

The same reaction in each source database:
- BiGG ACOAOX164_4Z7Z10Z13Z_x (Acyl-CoA oxidase (16:4(4Z,7Z,10Z,13Z))): Flavin adenine dinucleotide reduced + (2E,4Z,7Z,10Z,13Z)-hexadecapentaenoyl-CoA = Flavin adenine dinucleotide oxidized + (4Z,7Z,10Z,13Z)-hexadecatetraenoyl-CoA
